MNXR145338: ATP:D-fructose 1-phosphotransferase

Reaction: beta-D-fructose 1-phosphate (MNXM1104787) + H(+) (MNXM1) + ADP (MNXM40333) = D-fructose (MNXM1363862) + ATP (MNXM3)
Mass and charge balanced.
Compounds:
- beta-D-fructose 1-phosphate (MNXM1104787; chebi:138881), C6H11O9P, charge -2, SMILES O=P([O-])([O-])OC[C@@]1(O)O[C@H](CO)[C@@H](O)[C@@H]1O
- H(+) (MNXM1; mnx:PROTON), H, charge 1, SMILES [H+]
- ADP (MNXM40333; chebi:456216), C10H12N5O10P2, charge -3, SMILES NC1=NC=NC2=C1N=CN2[C@@H]1O[C@H](COP(=O)([O-])OP(=O)([O-])[O-])[C@@H](O)[C@H]1O
- D-fructose (MNXM1363862; chebi:37721), C6H12O6, charge 0, SMILES OC[C@H]1OC(O)(CO)[C@@H](O)[C@@H]1O
- ATP (MNXM3; chebi:30616), C10H12N5O13P3, charge -4, SMILES NC1=NC=NC2=C1N=CN2[C@@H]1O[C@H](COP(=O)([O-])OP(=O)([O-])OP(=O)([O-])[O-])[C@@H](O)[C@H]1O
EC numbers: 2.7.1.3 (ketohexokinase)

The same reaction in each source database:
- KEGG R00866 (ATP:D-fructose 1-phosphotransferase): ATP + D-Fructose <=> ADP + D-Fructose 1-phosphate
- ModelSEED rxn00627 (ATP:D-fructose 1-phosphotransferase; R00866): ATP + D-Fructose = ADP + H+ + D-fructose-1-phosphate
